ALD4 (SGD:S000005901)
Organism: Saccharomyces cerevisiae S288C
Type: Gene Ontology causal activity model

Annotated activities:
- ALD4 has aldehyde dehydrogenase (NAD+) activity [direct assay: PMID 9473035]
- ALD4 has aldehyde dehydrogenase [NAD(P)+] activity [direct assay: PMID 9473035]
- ALD4 acts in acetate biosynthetic process [genetic interaction: PMID 10919763]
- ALD4 acts causally upstream of or within lipid metabolic process [mutant phenotype: PMID 39462103]
- ALD4 acts in ethanol metabolic process [mutant phenotype: PMID 9675847]
- ALD4 acts in NADPH regeneration [genetic interaction: PMID 19158096]
Other statements:
- ALD4 (located in mitochondrial nucleoid) [direct assay: PMID 10869431]
- ALD4 (located in mitochondrion) [high throughput direct assay: PMID 14576278]
- aldehyde dehydrogenase (NAD+) activity